a holo-[non-ribosomal peptide synthase AprH] (cpd49011) in ModelSEED biochemistry

formula C14H26N3O8PR2S, charge 0; SMILES *[NH2+][C@@H](COP(=O)([O-])OCC(C)(C)[C@@H](O)C(=O)NCCC(=O)NCCS)C(*)=O

MetaCyc holo-Cysteinyl-PCP-AprH

Formed in:
- NADPH + S-Adenosyl-L-methionine + H+ + Malonyl-CoA + a holo ACP domain within [AprI PKS] + aparatoxin intermediate-[non-ribosomal peptide synthase AprH] <=> H2O + NADP + CoA + CO2 + S-Adenosyl-homocysteine + apratoxin intermediate-[AprI PKS] + a holo-[non-ribosomal peptide synthase AprH] (rxn57579)
Consumed in:
- ATP + L-Cysteine + a holo-[non-ribosomal peptide synthase AprH] <=> PPi + AMP + L-cysteinyl-[non-ribosomal peptide synthase AprH] (rxn58332)